Hydroxyestrones
Mus musculus, Comparative Toxicogenomics Database, MeSH D006894

Hydroxyestrones binds to protein:
- Keap1 (PMID 19952498)

Interactions in context:
- [Hydroxyestrones results in increased expression of and results in increased localization of and results in increased activity of NFE2L2 protein] which results in increased expression of GCLC protein (PMID 19952498)
- [Hydroxyestrones results in increased expression of and results in increased localization of and results in increased activity of NFE2L2 protein] which results in increased expression of HMOX1 protein (PMID 19952498)
- Hydroxyestrones results in increased expression of and results in increased localization of and results in increased activity of NFE2L2 protein (PMID 19952498)
